Neural circuitry of olfactory fear conditioning (OFC)
Pavlovian Olfactory Fear Conditioning: Its Neural Circuity and Importance for Understanding Clinical Fear-Based Disorders. Marziah Hakim, et al. Front Mol Neurosci. 2019;12:221. PMC6761252, F2

Neural circuitry of olfactory fear conditioning (OFC). Olfactory conditioned stimuli (CS-O) travel through the ORNs to the OB then via the mitral cell axons (forming the olfactory tract), information is carried to the amygdala. Evidence suggests that the likely regions of termination in the amygdala are either the MeA, CMe or BLA. From here, the proposed pathway to the lateral amygdala (LA) is through the periamygdaloid complex (PaC). All CS information is then processed through the central (CeA) amygdala to elicit a fear response. The BLA and LA project heavily to the CA1 and CA3 regions of the hippocampus (Hip). The LA also sends afferents to the EC.
